(S)-3-Hydroxy-3-methyl-glutaryl-CoA = Acetyl-CoA + Acetoacetic acid ( Butanoate metabolism )

Organism: Homo sapiens
Source: INOH (Pathway Commons 12) MI0021699

Steps:

Step 1. Lyase process
Inputs: (S)-3-Hydroxy-3-methyl-glutaryl-CoA
Outputs: Acetoacetic acid + Acetyl-CoA
Reversible.
Compartment: cell
Catalysed by: HMGCL
Where:
  (S)-3-Hydroxy-3-methyl-glutaryl-CoA = (3S)-3-hydroxy-3-methylglutaryl-CoA
Follows, from another pathway: NAD+ + (R)-3-Hydroxy-butanoic acid = NADH + Acetoacetic acid ( Butanoate metabolism ); Succinyl-CoA + Acetoacetic acid = Succinic acid + Acetoacetyl-CoA ( Butanoate metabolism ); 2 Acetyl-CoA = CoA + Acetoacetyl-CoA ( Butanoate metabolism )

Genes (1): HMGCL